methylerythritol phosphate pathway II

Organisms with evidence: Croton stellatopilosus, Bacillus subtilis subsp. subtilis str. 168, Escherichia coli str. K-12 substr. MG1655, Arabidopsis thaliana, Brucella abortus, Plasmodium falciparum HB3, Solanum lycopersicum, Saccharomyces cerevisiae, Homo sapiens, Saccharolobus shibatae, Halobacterium salinarum NRC-1, Methanocaldococcus jannaschii
Source: MetaCyc

Reactions in order:
1. H+ + pyruvate + D-glyceraldehyde 3-phosphate => 1-deoxy-D-xylulose 5-phosphate + CO2 (EC 2.2.1.7; DXS-RXN)
   enzyme: 1-deoxy-D-xylulose-5-phosphate synthase [Croton stellatopilosus], encoded by dxs (A7BKB8)
   enzyme: 1-deoxyxylulose-5-phosphate synthase [Bacillus subtilis], encoded by dxs (BSU24270)
   enzyme: 1-deoxy-D-xylulose-5-phosphate synthase [Escherichia coli], encoded by dxs (b0420); cofactors: thiamine diphosphate; inhibited by fluoropyruvate (competitive), methyl-acetylphosphonate (competitive); located in cytosol
   enzyme: 1-deoxy-D-xylulose 5-phosphate synthase [Arabidopsis thaliana], encoded by CLA1 (At4g15560)
2. 1-deoxy-D-xylulose 5-phosphate + NADPH + H+ <=> 2-C-methyl-D-erythritol 4-phosphate + NADP+ (EC 1.1.1.267; DXPREDISOM-RXN)
   enzyme: 1-deoxy-D-ribulose 5-phosphate reductoisomerase [Brucella abortus], encoded by DRL (Q2YIM3)
   enzyme: 1-deoxy-D-xylulose 5-phosphate reductoisomerase [Plasmodium falciparum HB3], encoded by DXR (O96693); cofactors: Mg2+, Mn2+; inhibited by fosmidomycin, FR-900098
   enzyme: 1-deoxy-D-xylulose 5-phosphate reductoisomerase [Escherichia coli], encoded by dxr (b0173); cofactors: NADPH, Mn2+; inhibited by fosmidomycin; located in cytosol
   enzyme: 1-deoxy-D-xylulose 5-phosphate reductoisomerase [Arabidopsis thaliana], encoded by DXR (At5g62790); inhibited by fosmidomycin; located in chloroplast
   enzyme: 1-deoxy-D-xylulose 5-phosphate reductoisomerase [Croton stellatopilosus], encoded by MEPS (A4L795)
3. H+ + 2-C-methyl-D-erythritol 4-phosphate + CTP => 4-(cytidine 5'-diphospho)-2-C-methyl-D-erythritol + diphosphate (EC 2.7.7.60; 2.7.7.60-RXN)
   enzyme: 2-C-methyl-D-erythritol 4-phosphate cytidylyltransferase [Escherichia coli], encoded by ispD (b2747); cofactors: Mg2+; located in cytosol
   enzyme: 4-diphosphocytidyl-2C-methyl-D-erythritol synthase [Arabidopsis thaliana], encoded by MCT (At2g02500); activated by Ni2+, Ca2+, Co2+, Mn2+, Mg2+
4. 4-(cytidine 5'-diphospho)-2-C-methyl-D-erythritol + ATP => H+ + 2-phospho-4-(cytidine 5'-diphospho)-2-C-methyl-D-erythritol + ADP (EC 2.7.1.148; 2.7.1.148-RXN)
   enzyme: 4-diphosphocytidyl-2-C-methyl-D-erythritol kinase [Solanum lycopersicum], encoded by YchB (P93841); activated by Mg2+
   enzyme: 4-(cytidine 5'-diphospho)-2-C-methyl-D-erythritol kinase [Escherichia coli], encoded by ispE (b1208); cofactors: Mg2+; located in cytosol
5. 2-phospho-4-(cytidine 5'-diphospho)-2-C-methyl-D-erythritol => 2-C-methyl-D-erythritol-2,4-cyclodiphosphate + CMP (EC 4.6.1.12; RXN0-302)
   enzyme: 2C-methyl-D-erythritol 2,4-cyclodiphosphate synthase [Arabidopsis thaliana], encoded by IspF (At1g63970)
   enzyme: 2-C-methyl-D-erythritol 2,4-cyclodiphosphate synthase [Escherichia coli], encoded by ispF (b2746); cofactors: Mn2+; located in cytosol
6. 2-C-methyl-D-erythritol-2,4-cyclodiphosphate + 2 reduced ferredoxin [iron-sulfur] cluster + H+ => (E)-4-hydroxy-3-methylbut-2-en-1-yl diphosphate + 2 oxidized ferredoxin [iron-sulfur] cluster + H2O (EC 1.17.7.1; RXN0-882)
   enzyme: 4-hydroxy-3-methylbut-2-en-1-yl diphosphate synthase [Arabidopsis thaliana], encoded by GcpE (At5g60600)
7. (E)-4-hydroxy-3-methylbut-2-en-1-yl diphosphate + 2 reduced ferredoxin [iron-sulfur] cluster + 2 H+ => isopentenyl diphosphate + 2 oxidized ferredoxin [iron-sulfur] cluster + H2O (EC 1.17.7.4; ISPH2-RXN)
   enzyme: isopentenyl-diphosphate:NAD(P)+ oxidoreductase [Arabidopsis thaliana], encoded by IspH (At4g34350); located in plastid stroma
   enzyme: isopentenyl-diphosphate:NAD(P)+ oxidoreductase [Escherichia coli], encoded by ispH (b0029); cofactors: FAD, Co2+; located in cytosol
8. isopentenyl diphosphate <=> prenyl diphosphate (EC 5.3.3.2; IPPISOM-RXN)
   enzyme: IPP isomerase [Saccharomyces cerevisiae], encoded by IDI1 (YPL117C); located in cytoplasm
   enzyme: isopentenyl diphosphate isomerase [Arabidopsis thaliana], encoded by IPP2 (At3g02780), IPP1 (At5g16440)
   enzyme: isopentenyl-diphosphate delta-isomerase [Homo sapiens], encoded by IDI1 (Q13907); activated by Mg2+ (allosteric); located in peroxisome
   enzyme: isopentenyl-diphosphate Δ-isomerase [Escherichia coli], encoded by idi (b2889); cofactors: Zn2+, Mg2+; inhibited by bromohydrin of isopentenyl pyrophosphate, iodoacetamide; located in cytosol
   enzyme: isopentenyl-diphosphate delta-isomerase [Homo sapiens], encoded by IDI2 (Q9BXS1); located in peroxisome
   enzyme: isopentenyl-diphosphate δ-isomerase [Sulfolobus shibatae], encoded by fni (J5U23_00185); cofactors: Mg2+, FMN
   enzyme: isopentenyl pyrophosphate isomerase, gene not recorded
   enzyme: IPP isomerase [Halobacterium sp. NRC-1], encoded by idiA (A0A4D6GUU4)
   enzyme: IPP isomerase [Methanocaldococcus jannaschii], encoded by fni (MJ0862)
9. (E)-4-hydroxy-3-methylbut-2-en-1-yl diphosphate + 2 reduced ferredoxin [iron-sulfur] cluster + 2 H+ => prenyl diphosphate + 2 oxidized ferredoxin [iron-sulfur] cluster + H2O (EC 1.17.7.4; RXN0-884)
   enzyme: dimethylallyl-diphosphate:NAD(P)+ oxidoreductase [Escherichia coli], encoded by ispH (b0029); cofactors: FAD, Co2+; activated by pamidronate; inhibited by EDTA; located in cytosol
   enzyme: dimethylallyl-diphosphate:NAD(P)+ oxidoreductase [Arabidopsis thaliana], encoded by IspH (At4g34350); located in plastid stroma
   follows step 6

Genes (22): dxs, CLA1, DRL, DXR, dxr, MEPS, ispD, MCT, YchB, ispE, IspF, ispF, GcpE, IspH, ispH, IDI1, IPP2, idi, IDI2, fni, IPP1, idiA

Identifier: PWY-7560
Synonyms: nonmevalonate isopentenyl diphosphate biosynthesis; methylerythritol phosphate degradation; MEP degradation; deoxyxylulose phosphate pathway; DOXP pathway; Rohmer pathway; isopentenyl diphosphate biosynthesis -- mevalonate-independent; nonmevalonate isoprenoid pathway; MEP pathway
Pathway class: Methylerythritol Phosphate Pathways
Linked pathways: pyruvate -> Glycolysis; D-glyceraldehyde 3-phosphate -> Glycolysis; isopentenyl diphosphate -> geranyl diphosphate biosynthesis -> Polyprenyl Biosynthesis
Expected taxonomic range: Apicomplexa; Cyanobacteriota; Viridiplantae
Key reactions: 4-hydroxy-3-methylbut-2-en-1-yl diphosphate synthase
